PRKD1 (protein kinase D1)
Signalling relations curated in SPIKE. Organism: Homo sapiens.

Member of: PRKC (family)
Upstream: DAPK1 activates (+) PRKD1 by phosphorylation [Eisenberg-Lerner 2007, PMID 17703233]
Upstream: PRKD1 activates (+) PRKD1 by phosphorylation [Rybin 2009, PMID 19029298]
Upstream: ABL1 activates (+) PRKD1 by phosphorylation [ 0, PMID 12637538] [Colicelli 2010, PMID 20841568]
Downstream: PRKD1 activates (+) programmed necrosis by indirect. thru JNK activation [Eisenberg-Lerner 2007, PMID 17703233]
Downstream: PRKD1 activates (+) HSPB1 by mrna stability [Hassan 2009, PMID 19767773]
Downstream: PRKD1 activates (+) PRKD1 by phosphorylation [Rybin 2009, PMID 19029298]
Downstream: PRKD1 inhibits (-) HDAC7 by phosphorylation [Parra 2005, PMID 15623513]
Downstream: PRKD1 activates (+) EGFR by phosphorylation [Bagowski 1999, PMID 10523301]
Downstream: PRKD1 activates (+) PLCG1 by phosphorylation [Sidorenko 1996, PMID 8885868]
Downstream: PRKD1 activates (+) SYK by phosphorylation [Sidorenko 1996, PMID 8885868]
Interacts with: MT2A (Y2H) [PMID 17145710]; CES1 (Y2H) [PMID 14550308]; PLCG1 [PMID 8885868]; PLCG2 [PMID 8885868]; SYK [PMID 8885868]; C1QBP (IP) [PMID 16713569]; MAPK13 (IP) [PMID 19135240]; CDH1 (IP) [PMID 15695390]; YWHAQ (IP) [PMID 16713569]